Curated chemical-gene interactions, Comparative Toxicogenomics Database (part 5 of 41)
Organism: Mus musculus

- [the compound co-treated with Dietary Sucrose] results in increased expression of ANXA2 protein (PMID 39910959)
- NEIL1 affects the reaction [the compound results in increased expression of ANXA2 mRNA] (PMID 21285402)
- PANX1 gene mutant form inhibits the reaction [[the compound co-treated with Choline deficiency] results in increased expression of ANXA2 mRNA] (PMID 29246445)
- Rimonabant inhibits the reaction [the compound results in increased expression of ANXA2 mRNA] (PMID 19030233)
- [the compound co-treated with Choline deficiency] results in increased expression of ANXA5 mRNA (PMID 29246445)
- PANX1 gene mutant form inhibits the reaction [[the compound co-treated with Choline deficiency] results in increased expression of ANXA5 mRNA] (PMID 29246445)
- 3,4,3',4'-tetrachlorobiphenyl inhibits the reaction [the compound results in increased expression of AOX3 mRNA] (PMID 19467301)
- [the compound co-treated with Dietary Sucrose] results in decreased expression of AOX3 mRNA (PMID 28433925)
- [Fructose co-treated with the compound] results in increased expression of APAF1 mRNA (PMID 28916335)
- troxerutin inhibits the reaction [[Fructose co-treated with the compound] results in increased expression of APAF1 mRNA] (PMID 28916335)
- [the compound co-treated with Dietary Sucrose] results in increased expression of APEX1 protein (PMID 39910959)
- torularhodin inhibits the reaction [the compound results in increased expression of APEX1 protein] (PMID 36234935)
- raspberry ketone inhibits the reaction [the compound results in increased expression of APLN mRNA] (PMID 36460224)
- [Oligosaccharides co-treated with the compound] results in increased expression of APOA1 protein (PMID 28549616)
- Particulate Matter promotes the reaction [the compound results in decreased expression of APOA1 protein] (PMID 29571893)
- [the compound co-treated with Dietary Sucrose] results in decreased expression of APOA2 protein (PMID 39910959)
- torularhodin inhibits the reaction [the compound results in decreased expression of APOA2 protein] (PMID 36234935)
- [the compound co-treated with Choline deficiency] results in increased expression of APOA4 mRNA (PMID 29246445)
- [the compound co-treated with Dietary Sucrose] results in increased expression of APOA4 mRNA (PMID 28433925)
- NEIL1 affects the reaction [the compound results in increased expression of APOA4 mRNA] (PMID 21285402)
- PANX1 gene mutant form inhibits the reaction [[the compound co-treated with Choline deficiency] results in increased expression of APOA4 mRNA] (PMID 29246445)
- Quercetin inhibits the reaction [the compound results in increased expression of APOA4 mRNA] (PMID 22447684)
- Resveratrol inhibits the reaction [the compound affects the expression of APOA4 mRNA] (PMID 17086191)
- torularhodin inhibits the reaction [the compound results in decreased expression of APOA4 protein] (PMID 36234935)
- 3,4,3',4'-tetrachlorobiphenyl inhibits the reaction [the compound results in increased expression of APOA5 mRNA] (PMID 19467301)
- [the compound co-treated with Dietary Sucrose] results in decreased expression of APOA5 mRNA (PMID 30722647)
- [Dietary Sucrose co-treated with the compound co-treated with bisphenol A co-treated with Diethylhexyl Phthalate co-treated with Tetrachlorodibenzodioxin co-treated with 2,4,5,2',4',5'-hexachlorobiphenyl] results in decreased expression of APOA5 mRNA (PMID 30722647)
- the compound promotes the reaction [perfluorooctanoic acid results in increased expression of APOB mRNA] (PMID 30711707)
- Particulate Matter promotes the reaction [the compound results in increased expression of APOB protein] (PMID 29571893)
- [the compound co-treated with bisphenol S] affects the expression of APOC3 mRNA (PMID 27241191)
- [the compound co-treated with Dietary Sucrose] inhibits the reaction [[bisphenol A co-treated with Diethylhexyl Phthalate co-treated with Tetrachlorodibenzodioxin co-treated with 2,4,5,2',4',5'-hexachlorobiphenyl] results in decreased expression of APOC3 mRNA] (PMID 30722647)
- [Dietary Sucrose co-treated with the compound co-treated with bisphenol A co-treated with Diethylhexyl Phthalate co-treated with Tetrachlorodibenzodioxin co-treated with 2,4,5,2',4',5'-hexachlorobiphenyl] results in increased expression of APOC3 mRNA (PMID 30722647)
- [Dietary Sucrose co-treated with the compound] results in increased expression of APOC3 mRNA (PMID 30722647)
- 2,3,5-trichloro-6-phenyl-(1,4)benzoquinone promotes the reaction [APOE protein affects the susceptibility to the compound] (PMID 35349355)
- 24-diamino-5-phenylthiazole inhibits the reaction [[APOE gene mutant form results in increased susceptibility to the compound] which results in increased abundance of Cholesterol, LDL] (PMID 32853627)
- 24-diamino-5-phenylthiazole inhibits the reaction [[APOE gene mutant form results in increased susceptibility to the compound] which results in increased abundance of Triglycerides] (PMID 32853627)
- 24-diamino-5-phenylthiazole inhibits the reaction [[APOE gene mutant form results in increased susceptibility to the compound] which results in increased expression of ICAM1 protein] (PMID 32853627)
- 24-diamino-5-phenylthiazole inhibits the reaction [[APOE gene mutant form results in increased susceptibility to the compound] which results in increased expression of SREBF1 protein] (PMID 32853627)
- 24-diamino-5-phenylthiazole inhibits the reaction [[APOE gene mutant form results in increased susceptibility to the compound] which results in increased phosphorylation of RELA protein] (PMID 32853627)
- 24-diamino-5-phenylthiazole inhibits the reaction [T0901317 promotes the reaction [[APOE gene mutant form results in increased susceptibility to the compound] which results in increased abundance of Cholesterol]] (PMID 32853627)
- 24-diamino-5-phenylthiazole inhibits the reaction [T0901317 promotes the reaction [[APOE gene mutant form results in increased susceptibility to the compound] which results in increased abundance of Triglycerides]] (PMID 32853627)
- [Air Pollutants results in increased abundance of Particulate Matter] promotes the reaction [APOE protein affects the susceptibility to the compound] (PMID 34673409)
- [[Air Pollutants results in increased abundance of Particulate Matter] promotes the reaction [APOE protein affects the susceptibility to the compound]] which affects the abundance of Cholesterol (PMID 34673409)
- [[Air Pollutants results in increased abundance of Particulate Matter] promotes the reaction [APOE protein affects the susceptibility to the compound]] which affects the abundance of Cholesterol, HDL (PMID 34673409)
- [[Air Pollutants results in increased abundance of Particulate Matter] promotes the reaction [APOE protein affects the susceptibility to the compound]] which affects the abundance of Cholesterol, LDL (PMID 34673409)
- [[Air Pollutants results in increased abundance of Particulate Matter] promotes the reaction [APOE protein affects the susceptibility to the compound]] which affects the abundance of Lipids (PMID 34673409)
- [[Air Pollutants results in increased abundance of Particulate Matter] promotes the reaction [APOE protein affects the susceptibility to the compound]] which affects the abundance of Triglycerides (PMID 34673409)
- [[Air Pollutants results in increased abundance of Particulate Matter] promotes the reaction [APOE protein affects the susceptibility to the compound]] which affects the expression of CCL2 mRNA (PMID 34673409)
- [[Air Pollutants results in increased abundance of Particulate Matter] promotes the reaction [APOE protein affects the susceptibility to the compound]] which affects the expression of CCL2 protein (PMID 34673409)
- [[Air Pollutants results in increased abundance of Particulate Matter] promotes the reaction [APOE protein affects the susceptibility to the compound]] which affects the expression of IL6 mRNA (PMID 34673409)
- [[Air Pollutants results in increased abundance of Particulate Matter] promotes the reaction [APOE protein affects the susceptibility to the compound]] which affects the expression of IL6 protein (PMID 34673409)
- [[Air Pollutants results in increased abundance of Particulate Matter] promotes the reaction [APOE protein affects the susceptibility to the compound]] which affects the expression of LEP protein (PMID 34673409)
- [[Air Pollutants results in increased abundance of Particulate Matter] promotes the reaction [APOE protein affects the susceptibility to the compound]] which affects the expression of ROR2 mRNA (PMID 34673409)
- [[Air Pollutants results in increased abundance of Particulate Matter] promotes the reaction [APOE protein affects the susceptibility to the compound]] which affects the expression of ROR2 protein (PMID 34673409)
- [[Air Pollutants results in increased abundance of Particulate Matter] promotes the reaction [APOE protein affects the susceptibility to the compound]] which affects the expression of TNF mRNA (PMID 34673409)
- [[Air Pollutants results in increased abundance of Particulate Matter] promotes the reaction [APOE protein affects the susceptibility to the compound]] which affects the expression of TNF protein (PMID 34673409)
- [[Air Pollutants results in increased abundance of Particulate Matter] promotes the reaction [APOE protein affects the susceptibility to the compound]] which affects the expression of WNT5A mRNA (PMID 34673409)
- [[Air Pollutants results in increased abundance of Particulate Matter] promotes the reaction [APOE protein affects the susceptibility to the compound]] which affects the expression of WNT5A protein (PMID 34673409)
- APOE affects the susceptibility to the compound (PMID 21908651)
- [APOE affects the susceptibility to the compound] which affects the abundance of Cholesterol (PMID 21908651)
- [APOE affects the susceptibility to the compound] which affects the abundance of Triglycerides (PMID 21908651)
- [APOE affects the susceptibility to the compound] which affects the expression of LRP1 protein (PMID 21908651)
- APOE gene mutant form affects the susceptibility to the compound (PMID 19891982)
- APOE gene mutant form promotes the reaction [the compound results in increased abundance of Cholesterol] (PMID 11397713)
- APOE gene mutant form results in increased susceptibility to the compound (PMID 24017971, 29355567, 30996006)
- [APOE gene mutant form results in increased susceptibility to the compound] which results in decreased abundance of Cholesterol, HDL (PMID 32853627)
- [APOE gene mutant form results in increased susceptibility to the compound] which results in increased abundance of Cholesterol, LDL (PMID 32853627)
- [APOE gene mutant form results in increased susceptibility to the compound] which results in increased abundance of Triglycerides (PMID 32853627)
- [APOE gene mutant form results in increased susceptibility to the compound] which results in increased expression of and results in increased secretion of IFNG protein (PMID 29355567)
- [APOE gene mutant form results in increased susceptibility to the compound] which results in increased expression of and results in increased secretion of IL1B protein (PMID 29355567)
- [APOE gene mutant form results in increased susceptibility to the compound] which results in increased expression of and results in increased secretion of IL6 protein (PMID 29355567)
- [APOE gene mutant form results in increased susceptibility to the compound] which results in increased expression of and results in increased secretion of TNF protein (PMID 29355567)
- [APOE gene mutant form results in increased susceptibility to the compound] which results in increased expression of ICAM1 protein (PMID 32853627)
- [APOE gene mutant form results in increased susceptibility to the compound] which results in increased expression of SREBF1 protein (PMID 32853627)
- [APOE gene mutant form results in increased susceptibility to the compound] which results in increased phosphorylation of RELA protein (PMID 32853627)
- [APOE gene mutant form results in increased susceptibility to the compound] which results in increased uptake of Lipids (PMID 29355567)
- APOE protein affects the reaction [the compound affects the expression of HMOX1 protein] (PMID 24017971)
- APOE protein affects the susceptibility to [Cholesterol, Dietary co-treated with the compound] (PMID 29813086)
- [APOE protein affects the susceptibility to [Cholesterol, Dietary co-treated with the compound]] which affects the susceptibility to JZL 184 (PMID 29813086)
- [[APOE protein affects the susceptibility to [Cholesterol, Dietary co-treated with the compound]] which affects the susceptibility to JZL 184] which affects the abundance of glyceryl 2-arachidonate (PMID 29813086)
- APOE protein affects the susceptibility to the compound (PMID 21719015, 22659316, 24330719)
- APOE protein affects the susceptibility to [the compound co-treated with Cholesterol, Dietary] (PMID 33462182)
- APOE protein affects the susceptibility to [the compound co-treated with Particulate Matter] (PMID 17655762)
- [APOE protein affects the susceptibility to [the compound co-treated with Particulate Matter]] which affects the expression of ATF4 mRNA (PMID 17655762)
- [APOE protein affects the susceptibility to [the compound co-treated with Particulate Matter]] which affects the expression of HMOX1 mRNA (PMID 17655762)
- [APOE protein affects the susceptibility to [the compound co-treated with Particulate Matter]] which affects the expression of XBP1 mRNA (PMID 17655762)
- [APOE protein affects the susceptibility to the compound] promotes the reaction [Particulate Matter results in increased expression of HMOX1 mRNA] (PMID 24330719)
- [APOE protein affects the susceptibility to the compound] promotes the reaction [Particulate Matter results in increased expression of NFE2L2 mRNA] (PMID 24330719)
- [APOE protein affects the susceptibility to the compound] promotes the reaction [Particulate Matter results in increased expression of NQO1 mRNA] (PMID 24330719)
- [APOE protein affects the susceptibility to the compound] promotes the reaction [Vehicle Emissions results in increased expression of HMOX1 mRNA] (PMID 24330719)
- [APOE protein affects the susceptibility to the compound] promotes the reaction [Vehicle Emissions results in increased expression of NFE2L2 mRNA] (PMID 24330719)
- [APOE protein affects the susceptibility to the compound] promotes the reaction [Vehicle Emissions results in increased expression of NQO1 mRNA] (PMID 24330719)
- [APOE protein affects the susceptibility to the compound] which affects the activity of GPT protein (PMID 32976958)
- [APOE protein affects the susceptibility to the compound] which affects the cleavage of CASP3 protein (PMID 38237221)
- [APOE protein affects the susceptibility to the compound] which affects the cleavage of IL1B protein (PMID 38237221)
- [APOE protein affects the susceptibility to the compound] which affects the expression of BAX protein (PMID 37121058)
- [APOE protein affects the susceptibility to the compound] which affects the expression of BCL2 protein (PMID 37121058)
- [APOE protein affects the susceptibility to the compound] which affects the expression of CALM4 protein (PMID 36395561)
- [APOE protein affects the susceptibility to the compound] which affects the expression of CASP3 protein (PMID 37121058)
- [APOE protein affects the susceptibility to the compound] which affects the expression of CCL2 mRNA (PMID 28475147)
- [APOE protein affects the susceptibility to the compound] which affects the expression of CCL2 protein (PMID 28475147)
- [APOE protein affects the susceptibility to the compound] which affects the expression of CD36 mRNA (PMID 38237221)
- [APOE protein affects the susceptibility to the compound] which affects the expression of CD36 protein (PMID 34426332, 38237221)
- [APOE protein affects the susceptibility to the compound] which affects the expression of CD68 protein (PMID 32828944)
- [APOE protein affects the susceptibility to the compound] which affects the expression of DNMT1 mRNA (PMID 28475147)
- [APOE protein affects the susceptibility to the compound] which affects the expression of DNMT3A mRNA (PMID 28475147)
- [APOE protein affects the susceptibility to the compound] which affects the expression of DNMT3B mRNA (PMID 28475147)
- [APOE protein affects the susceptibility to the compound] which affects the expression of FTH1 protein (PMID 32976958)
- [APOE protein affects the susceptibility to the compound] which affects the expression of GPX4 protein (PMID 32976958)
- [APOE protein affects the susceptibility to the compound] which affects the expression of HMGCR mRNA (PMID 34426332)
- [APOE protein affects the susceptibility to the compound] which affects the expression of HMGCS1 mRNA (PMID 34426332)
- [APOE protein affects the susceptibility to the compound] which affects the expression of HMOX1 protein (PMID 32976958)
- [APOE protein affects the susceptibility to the compound] which affects the expression of ICAM1 mRNA (PMID 34426332)
- [APOE protein affects the susceptibility to the compound] which affects the expression of ICAM1 protein (PMID 32828944, 34426332)
- [APOE protein affects the susceptibility to the compound] which affects the expression of IFNG mRNA (PMID 34426332)
- [APOE protein affects the susceptibility to the compound] which affects the expression of IFNG protein (PMID 34426332)
- [APOE protein affects the susceptibility to the compound] which affects the expression of IL10 mRNA (PMID 34426332, 38237221)
- [APOE protein affects the susceptibility to the compound] which affects the expression of IL10 protein (PMID 38237221)
- [APOE protein affects the susceptibility to the compound] which affects the expression of IL1A mRNA (PMID 34426332)
- [APOE protein affects the susceptibility to the compound] which affects the expression of IL1A protein (PMID 34426332)
- [APOE protein affects the susceptibility to the compound] which affects the expression of IL1B mRNA (PMID 33377310, 34426332, 38237221)
- [APOE protein affects the susceptibility to the compound] which affects the expression of IL1B protein (PMID 33377310, 34426332)
- [APOE protein affects the susceptibility to the compound] which affects the expression of IL6 mRNA (PMID 34426332, 38237221)
- [APOE protein affects the susceptibility to the compound] which affects the expression of IL6 protein (PMID 32828944, 38237221)
- [APOE protein affects the susceptibility to the compound] which affects the expression of LDLR mRNA (PMID 34426332)
- [APOE protein affects the susceptibility to the compound] which affects the expression of MMP12 protein (PMID 36395561)
- [APOE protein affects the susceptibility to the compound] which affects the expression of NFE2L2 protein (PMID 32976958)
- [APOE protein affects the susceptibility to the compound] which affects the expression of NLRP3 mRNA (PMID 38237221)
- [APOE protein affects the susceptibility to the compound] which affects the expression of NLRP3 protein (PMID 38237221)
- [APOE protein affects the susceptibility to the compound] which affects the expression of PCNA protein (PMID 36395561)
- [APOE protein affects the susceptibility to the compound] which affects the expression of RELA protein (PMID 37121058)
- [APOE protein affects the susceptibility to the compound] which affects the expression of SCARB1 mRNA (PMID 34426332)
- [APOE protein affects the susceptibility to the compound] which affects the expression of TFRC protein (PMID 32976958)
- [APOE protein affects the susceptibility to the compound] which affects the expression of TNF mRNA (PMID 33377310, 34426332, 38237221)
- [APOE protein affects the susceptibility to the compound] which affects the expression of TNF protein (PMID 33377310, 34426332)
- [APOE protein affects the susceptibility to the compound] which affects the expression of TRP53 protein (PMID 37121058)
- [APOE protein affects the susceptibility to the compound] which affects the expression of VCAM1 mRNA (PMID 34426332)
- [APOE protein affects the susceptibility to the compound] which affects the expression of VCAM1 protein (PMID 32828944, 34426332)
- [APOE protein affects the susceptibility to the compound] which affects the expression of VEGFA mRNA (PMID 28475147)
- [APOE protein affects the susceptibility to the compound] which affects the expression of VEGFA protein (PMID 28475147)
- [APOE protein affects the susceptibility to the compound] which affects the methylation of CCL2 promoter (PMID 28475147)
- [APOE protein affects the susceptibility to the compound] which affects the methylation of VEGFA promoter (PMID 28475147)
- [APOE protein affects the susceptibility to the compound] which affects the phosphorylation of STAT3 protein (PMID 32828944)
- [APOE protein affects the susceptibility to the compound] which affects the susceptibility to 2,3,5-trichloro-6-phenyl-(1,4)benzoquinone (PMID 35349355)
- [[APOE protein affects the susceptibility to the compound] which affects the susceptibility to 2,3,5-trichloro-6-phenyl-(1,4)benzoquinone] which affects the expression of IL1B mRNA (PMID 35349355)
- [[APOE protein affects the susceptibility to the compound] which affects the susceptibility to 2,3,5-trichloro-6-phenyl-(1,4)benzoquinone] which affects the expression of IL6 mRNA (PMID 35349355)
- [[APOE protein affects the susceptibility to the compound] which affects the susceptibility to 2,3,5-trichloro-6-phenyl-(1,4)benzoquinone] which affects the expression of IL6 protein (PMID 35349355)
- [[APOE protein affects the susceptibility to the compound] which affects the susceptibility to 2,3,5-trichloro-6-phenyl-(1,4)benzoquinone] which affects the expression of MIR7-1 mRNA (PMID 35349355)
- [[APOE protein affects the susceptibility to the compound] which affects the susceptibility to 2,3,5-trichloro-6-phenyl-(1,4)benzoquinone] which affects the expression of PPME1 mRNA (PMID 35349355)
- [[APOE protein affects the susceptibility to the compound] which affects the susceptibility to 2,3,5-trichloro-6-phenyl-(1,4)benzoquinone] which affects the expression of TGFB2 mRNA (PMID 35349355)
- [[APOE protein affects the susceptibility to the compound] which affects the susceptibility to 2,3,5-trichloro-6-phenyl-(1,4)benzoquinone] which affects the expression of TNF mRNA (PMID 35349355)
- [[APOE protein affects the susceptibility to the compound] which affects the susceptibility to 2,3,5-trichloro-6-phenyl-(1,4)benzoquinone] which affects the expression of TNF protein (PMID 35349355)
- [[APOE protein affects the susceptibility to the compound] which affects the susceptibility to 2,3,5-trichloro-6-phenyl-(1,4)benzoquinone] which affects the phosphorylation of CAV1 protein (PMID 35349355)
- [[APOE protein affects the susceptibility to the compound] which affects the susceptibility to 2,3,5-trichloro-6-phenyl-(1,4)benzoquinone] which affects the phosphorylation of RELA protein (PMID 35349355)
- APOE protein mutant form results in increased susceptibility to the compound (PMID 22869926)
- APOE protein results in decreased susceptibility to the compound (PMID 24852568)
- APOE protein results in decreased susceptibility to [the compound co-treated with Cetirizine] (PMID 24852568)
- APOE protein results in decreased susceptibility to [the compound co-treated with fexofenadine] (PMID 24852568)
- Arsenic Trioxide affects the reaction [[APOE protein affects the susceptibility to the compound] which affects the cleavage of CASP3 protein] (PMID 38237221)
- Arsenic Trioxide affects the reaction [[APOE protein affects the susceptibility to the compound] which affects the cleavage of IL1B protein] (PMID 38237221)
- Arsenic Trioxide affects the reaction [[APOE protein affects the susceptibility to the compound] which affects the expression of CD36 mRNA] (PMID 38237221)
- Arsenic Trioxide affects the reaction [[APOE protein affects the susceptibility to the compound] which affects the expression of CD36 protein] (PMID 38237221)
- Arsenic Trioxide affects the reaction [[APOE protein affects the susceptibility to the compound] which affects the expression of IL10 mRNA] (PMID 38237221)
- Arsenic Trioxide affects the reaction [[APOE protein affects the susceptibility to the compound] which affects the expression of IL10 protein] (PMID 38237221)
- Arsenic Trioxide affects the reaction [[APOE protein affects the susceptibility to the compound] which affects the expression of IL1B mRNA] (PMID 38237221)
- Arsenic Trioxide affects the reaction [[APOE protein affects the susceptibility to the compound] which affects the expression of IL6 mRNA] (PMID 38237221)
- Arsenic Trioxide affects the reaction [[APOE protein affects the susceptibility to the compound] which affects the expression of IL6 protein] (PMID 38237221)
- Arsenic Trioxide affects the reaction [[APOE protein affects the susceptibility to the compound] which affects the expression of NLRP3 mRNA] (PMID 38237221)
- Arsenic Trioxide affects the reaction [[APOE protein affects the susceptibility to the compound] which affects the expression of NLRP3 protein] (PMID 38237221)
- Arsenic Trioxide affects the reaction [[APOE protein affects the susceptibility to the compound] which affects the expression of TNF mRNA] (PMID 38237221)
- [AS3MT protein co-treated with APOE protein] affects the susceptibility to the compound (PMID 28728140)
- Atorvastatin affects the reaction [APOE protein affects the susceptibility to the compound] (PMID 36395561)
- Atorvastatin inhibits the reaction [[APOE protein affects the susceptibility to the compound] which affects the activity of GPT protein] (PMID 32976958)
- Atorvastatin inhibits the reaction [[APOE protein affects the susceptibility to the compound] which affects the expression of BAX protein] (PMID 37121058)
- Atorvastatin inhibits the reaction [[APOE protein affects the susceptibility to the compound] which affects the expression of BCL2 protein] (PMID 37121058)
- Atorvastatin inhibits the reaction [[APOE protein affects the susceptibility to the compound] which affects the expression of CASP3 protein] (PMID 37121058)
- Atorvastatin inhibits the reaction [[APOE protein affects the susceptibility to the compound] which affects the expression of FTH1 protein] (PMID 32976958)
- Atorvastatin inhibits the reaction [[APOE protein affects the susceptibility to the compound] which affects the expression of GPX4 protein] (PMID 32976958)
- Atorvastatin inhibits the reaction [[APOE protein affects the susceptibility to the compound] which affects the expression of HMOX1 protein] (PMID 32976958)
- Atorvastatin inhibits the reaction [[APOE protein affects the susceptibility to the compound] which affects the expression of NFE2L2 protein] (PMID 32976958)
- Atorvastatin inhibits the reaction [[APOE protein affects the susceptibility to the compound] which affects the expression of RELA protein] (PMID 37121058)
- Atorvastatin inhibits the reaction [[APOE protein affects the susceptibility to the compound] which affects the expression of TFRC protein] (PMID 32976958)
- Atorvastatin inhibits the reaction [[APOE protein affects the susceptibility to the compound] which affects the expression of TRP53 protein] (PMID 37121058)
- Capsaicin inhibits the reaction [[APOE affects the susceptibility to the compound] which affects the abundance of Cholesterol] (PMID 21908651)
- Capsaicin inhibits the reaction [[APOE affects the susceptibility to the compound] which affects the abundance of Triglycerides] (PMID 21908651)
- CAV1 protein affects the reaction [[APOE protein affects the susceptibility to the compound] which affects the susceptibility to 2,3,5-trichloro-6-phenyl-(1,4)benzoquinone] (PMID 35349355)
- [Cetirizine co-treated with the compound co-treated with APOE gene mutant form] results in decreased expression of CCL23 protein (PMID 25020133)
- [Cetirizine co-treated with the compound co-treated with APOE gene mutant form] results in decreased expression of CKM protein (PMID 25020133)
- [Cetirizine co-treated with the compound co-treated with APOE gene mutant form] results in decreased expression of CXCL1 protein (PMID 25020133)
- [Cetirizine co-treated with the compound co-treated with APOE gene mutant form] results in increased expression of NOS2 mRNA (PMID 25020133)
- [Cetirizine co-treated with the compound co-treated with APOE gene mutant form] results in increased expression of NOS3 mRNA (PMID 25020133)
- [[CYP3A11 protein co-treated with CYP3A16 protein co-treated with CYP3A25 protein co-treated with CYP3A41A protein co-treated with CYP3A44 protein co-treated with CYP3A57 protein co-treated with CYP3A59 protein] affects the susceptibility to the compound] which affects the expression of APOE mRNA (PMID 29738703)
- [the compound co-treated with Lovastatin] affects the expression of APOE mRNA (PMID 29852127)
- [fexofenadine co-treated with the compound co-treated with APOE gene mutant form] results in decreased expression of CKM protein (PMID 25020133)
- [fexofenadine co-treated with the compound co-treated with APOE gene mutant form] results in decreased expression of IL1A protein (PMID 25020133)
- [fexofenadine co-treated with the compound co-treated with APOE gene mutant form] results in increased abundance of Cholesterol, LDL (PMID 25020133)
- [fexofenadine co-treated with the compound co-treated with APOE gene mutant form] results in increased expression of CCL3 protein (PMID 25020133)
- [fexofenadine co-treated with the compound co-treated with APOE gene mutant form] results in increased expression of NOS2 mRNA (PMID 25020133)

Compound: Dietary Fats (MeSH D004041)
